Air Pollutants (part 41 of 72)
Homo sapiens, Comparative Toxicogenomics Database, MeSH D000393

- [Air Pollutants results in increased abundance of Particulate Matter] which results in decreased expression of NOC4L mRNA (PMID 37586242)
- [Air Pollutants results in increased abundance of Particulate Matter] which results in decreased expression of NOG mRNA (PMID 32487172, 37586242)
- [Air Pollutants results in increased abundance of [Acrolein co-treated with methacrylaldehyde co-treated with alpha-pinene co-treated with Ozone]] which results in increased oxidation of NOL10 mRNA (PMID 32699268)
- [Air Pollutants results in increased abundance of Particulate Matter] which results in decreased expression of NOL11 mRNA (PMID 37586242)
- [Air Pollutants results in increased abundance of Ozone] which affects the expression of NOL12 mRNA (PMID 35430440)
- [Air Pollutants results in increased abundance of [Acrolein co-treated with methacrylaldehyde co-treated with alpha-pinene co-treated with Ozone]] which results in increased oxidation of NOL6 mRNA (PMID 32699268)
- [Air Pollutants results in increased abundance of Particulate Matter] which results in decreased expression of NOL7 mRNA (PMID 37586242)
- [Air Pollutants results in increased abundance of [Acrolein co-treated with methacrylaldehyde co-treated with alpha-pinene co-treated with Ozone]] which results in decreased expression of NOL8 mRNA (PMID 32699268)
- [Air Pollutants results in increased abundance of Particulate Matter] which results in decreased expression of NOL8 mRNA (PMID 37586242)
- [[Coal results in increased abundance of Smoke] which results in increased abundance of Air Pollutants] which results in decreased expression of NOL9 mRNA (PMID 26468118)
- [Air Pollutants results in increased abundance of [Acrolein co-treated with methacrylaldehyde co-treated with alpha-pinene co-treated with Ozone]] which results in increased oxidation of NOLC1 mRNA (PMID 32699268)
- [Air Pollutants results in increased abundance of Particulate Matter] which results in decreased expression of NOM1 mRNA (PMID 37586242)
- [Air Pollutants results in increased abundance of [Acrolein co-treated with methacrylaldehyde co-treated with alpha-pinene co-treated with Ozone]] which results in increased oxidation of NONO mRNA (PMID 32699268)
- [Air Pollutants results in increased abundance of Ozone] which affects the expression of NOP10 mRNA (PMID 35430440)
- [Air Pollutants results in increased abundance of [Acrolein co-treated with methacrylaldehyde co-treated with alpha-pinene co-treated with Ozone]] which results in increased oxidation of NOP14 mRNA (PMID 32699268)
- [Air Pollutants results in increased abundance of [Acrolein co-treated with methacrylaldehyde co-treated with alpha-pinene co-treated with Ozone]] which results in increased oxidation of NOP2 mRNA (PMID 32699268)
- [Air Pollutants results in increased abundance of [Acrolein co-treated with methacrylaldehyde co-treated with alpha-pinene co-treated with Ozone]] which results in increased oxidation of NOP56 mRNA (PMID 32699268)
- [Air Pollutants results in increased abundance of Particulate Matter] which results in decreased expression of NOP58 mRNA (PMID 37586242)
- [Air Pollutants results in increased abundance of [Acrolein co-treated with methacrylaldehyde co-treated with alpha-pinene co-treated with Ozone]] which results in decreased expression of NORAD mRNA (PMID 32699268)
- [Air Pollutants results in increased abundance of Particulate Matter] which results in decreased expression of NORAD mRNA (PMID 37586242)
- [Air Pollutants results in increased abundance of Vanadium] which results in decreased methylation of NOS2 promoter (PMID 28424066)
- NOS2 gene SNP affects the susceptibility to [Air Pollutants results in increased abundance of Nitrogen Dioxide] (PMID 37386634)
- NOS2 gene SNP affects the susceptibility to [Air Pollutants results in increased abundance of Nitrogen Oxides] (PMID 37386634)
- NOS2 gene SNP affects the susceptibility to [Air Pollutants results in increased abundance of Particulate Matter] (PMID 37386634)
- [Vehicle Emissions results in increased abundance of Air Pollutants] inhibits the reaction [NOS2 promoter polymorphism affects the abundance of Nitric Oxide] (PMID 26714306)
- [Air Pollutants results in increased abundance of Particulate Matter] which results in increased expression of NOS3 mRNA (PMID 37586242)
- NOS3 gene SNP affects the susceptibility to [Air Pollutants results in increased abundance of Nitrogen Dioxide] (PMID 37386634)
- [[Vehicle Emissions results in increased abundance of Air Pollutants] which results in increased abundance of Soot] which results in decreased methylation of NOS3 promoter (PMID 33573660)
- [Air Pollutants results in increased abundance of Ozone] which affects the expression of NOTCH1 mRNA (PMID 35430440)
- [Air Pollutants results in increased abundance of [Acrolein co-treated with methacrylaldehyde co-treated with alpha-pinene co-treated with Ozone]] which results in decreased expression of NOTCH2 mRNA (PMID 32699268)
- [Air Pollutants results in increased abundance of [Acrolein co-treated with methacrylaldehyde co-treated with alpha-pinene co-treated with Ozone]] which results in increased expression of NOTCH2NLC mRNA (PMID 32699268)
- [Air Pollutants results in increased abundance of Particulate Matter analog] which results in decreased expression of NOTCH3 mRNA (PMID 38156290)
- [Air Pollutants results in increased abundance of Particulate Matter] which affects the methylation of NOTCH3 gene (PMID 29935799)
- [Air Pollutants results in increased abundance of Nitrogen Oxides] which affects the expression of NOX1 mRNA (PMID 28151741)
- [Air Pollutants results in increased abundance of Particulate Matter] which results in decreased expression of NOX4 mRNA (PMID 37586242)
- [Air Pollutants results in increased abundance of Particulate Matter] which results in decreased expression of NOXA1 mRNA (PMID 38156290)
- [Air Pollutants results in increased abundance of Particulate Matter] which results in increased expression of NOXA1 mRNA (PMID 37586242)
- [Air Pollutants results in increased abundance of Particulate Matter] which results in increased expression of NOXO1 mRNA (PMID 37586242)
- [Air Pollutants results in increased abundance of Particulate Matter] which results in increased expression of NPAS1 mRNA (PMID 37586242)
- [[Coal results in increased abundance of Smoke] which results in increased abundance of Air Pollutants] which results in increased expression of NPAS3 mRNA (PMID 26468118)
- [Air Pollutants results in increased abundance of [Acrolein co-treated with methacrylaldehyde co-treated with alpha-pinene co-treated with Ozone]] which results in increased oxidation of NPAT mRNA (PMID 32699268)
- [Air Pollutants results in increased abundance of Particulate Matter] which results in increased expression of NPBWR1 mRNA (PMID 37586242)
- [Air Pollutants results in increased abundance of Particulate Matter] which results in increased expression of NPC1 mRNA (PMID 38156290)
- [Air Pollutants results in increased abundance of [Acrolein co-treated with methacrylaldehyde co-treated with alpha-pinene co-treated with Ozone]] which results in increased oxidation of NPC2 mRNA (PMID 32699268)
- [Air Pollutants results in increased abundance of Ozone] which affects the expression of NPC2 mRNA (PMID 35430440)
- [Air Pollutants results in increased abundance of Particulate Matter] which results in decreased expression of NPC2 mRNA (PMID 38156290)
- [Air Pollutants results in increased abundance of Ozone] which affects the expression of NPEPL1 mRNA (PMID 35430440)
- [Air Pollutants results in increased abundance of Particulate Matter] which results in increased expression of NPEPPSP1 mRNA (PMID 37586242)
- [Smoke results in increased abundance of Air Pollutants] which results in increased expression of NPHP1 mRNA (PMID 38245732)
- [Air Pollutants results in increased abundance of [Acrolein co-treated with methacrylaldehyde co-treated with alpha-pinene co-treated with Ozone]] which results in increased oxidation of NPHP3 mRNA (PMID 32699268)
- [Air Pollutants results in increased abundance of Particulate Matter] which results in decreased expression of NPHP3 mRNA (PMID 37586242)
- [Air Pollutants results in increased abundance of Nitrogen Dioxide] which results in decreased methylation of NPHP3-AS1 gene (PMID 28843141)
- [Air Pollutants results in increased abundance of Particulate Matter] which results in increased expression of NPIPA1 mRNA (PMID 37586242)
- [Smoke results in increased abundance of Air Pollutants] which results in increased expression of NPIPB12 mRNA (PMID 38245732)
- [Air Pollutants results in increased abundance of [Acrolein co-treated with methacrylaldehyde co-treated with alpha-pinene co-treated with Ozone]] which results in decreased expression of NPIPB5 mRNA (PMID 32699268)
- [Smoke results in increased abundance of Air Pollutants] which results in increased expression of NPL mRNA (PMID 38245732)
- [Air Pollutants results in increased abundance of [Acrolein co-treated with methacrylaldehyde co-treated with alpha-pinene co-treated with Ozone]] which results in increased expression of and results in increased oxidation of NPLOC4 mRNA (PMID 32699268)
- [Air Pollutants results in increased abundance of Particulate Matter] which results in decreased expression of NPM1 mRNA (PMID 37586242)
- [Air Pollutants results in increased abundance of Particulate Matter analog] which results in decreased expression of NPM1P30 mRNA (PMID 38156290)
- [Air Pollutants results in increased abundance of Particulate Matter] which results in decreased expression of NPM1P30 mRNA (PMID 38156290)
- [Air Pollutants results in increased abundance of [Acrolein co-treated with methacrylaldehyde co-treated with alpha-pinene co-treated with Ozone]] which results in increased oxidation of NPM3 mRNA (PMID 32699268)
- [Air Pollutants results in increased abundance of Particulate Matter] which results in increased expression of NPNT mRNA (PMID 37586242)
- [Air Pollutants results in increased abundance of Particulate Matter] which results in increased expression of NPPC mRNA (PMID 37586242)
- [Air Pollutants results in increased abundance of Particulate Matter] which results in increased expression of NPR1 mRNA (PMID 37586242)
- [Air Pollutants results in increased abundance of Particulate Matter analog] which results in decreased expression of NPR3 mRNA (PMID 38156290)
- [Air Pollutants results in increased abundance of Particulate Matter] which results in decreased expression of NPR3 mRNA (PMID 38156290)
- [Smoke results in increased abundance of Air Pollutants] which results in increased expression of NPRL2 mRNA (PMID 38245732)
- [Air Pollutants results in increased abundance of [Acrolein co-treated with methacrylaldehyde co-treated with alpha-pinene co-treated with Ozone]] which results in decreased expression of NPRL3 mRNA (PMID 32699268)
- [Air Pollutants results in increased abundance of Particulate Matter] which results in decreased expression of NPTN mRNA (PMID 37586242)
- [Air Pollutants results in increased abundance of Particulate Matter analog] which results in increased expression of NPTX1 mRNA (PMID 38156290)
- [Air Pollutants results in increased abundance of Particulate Matter] which results in increased expression of NPTX1 mRNA (PMID 32487172, 38156290)
- [Air Pollutants results in increased abundance of Particulate Matter] which results in increased expression of NPW mRNA (PMID 37586242)
- [Air Pollutants results in increased abundance of Ozone] which results in increased expression of NQO1 mRNA (PMID 22196529)
- [Air Pollutants results in increased abundance of Particulate Matter analog] which results in increased expression of NQO1 mRNA (PMID 38156290)
- [Air Pollutants results in increased abundance of Particulate Matter] which results in decreased expression of NQO1 mRNA (PMID 37586242)
- [Air Pollutants results in increased abundance of Particulate Matter] which results in decreased expression of NQO1 protein (PMID 37263574)
- [Air Pollutants results in increased abundance of Particulate Matter] which results in increased activity of NQO1 protein (PMID 26419736)
- [Air Pollutants results in increased abundance of Particulate Matter] which results in increased expression of NQO1 mRNA (PMID 26419736, 29843032, 30758914)
- [Air Pollutants results in increased abundance of Particulate Matter] which results in increased expression of NQO1 protein (PMID 30758914)
- [Smoke results in increased abundance of Air Pollutants] which results in increased expression of NQO1 mRNA (PMID 38245732)
- Thioctic Acid promotes the reaction [[Air Pollutants results in increased abundance of Particulate Matter] which results in increased expression of NQO1 mRNA] (PMID 30758914)
- Thioctic Acid promotes the reaction [[Air Pollutants results in increased abundance of Particulate Matter] which results in increased expression of NQO1 protein] (PMID 30758914)
- [Vitamin B 6 co-treated with Vitamin B 12 co-treated with Folic Acid] inhibits the reaction [[Air Pollutants results in increased abundance of Particulate Matter] which results in decreased expression of NQO1 protein] (PMID 37263574)
- [Air Pollutants results in increased abundance of Particulate Matter] which results in decreased expression of NQO2 mRNA (PMID 37586242)
- [Air Pollutants results in increased abundance of Particulate Matter] which results in increased expression of NR0B1 mRNA (PMID 38156290)
- [Air Pollutants results in increased abundance of Particulate Matter] which results in decreased expression of NR1D2 mRNA (PMID 37586242)
- [Air Pollutants results in increased abundance of Ozone] which affects the expression of NR1H2 mRNA (PMID 35430440)
- [Air Pollutants results in increased abundance of Particulate Matter] which affects the methylation of and affects the expression of NR1I2 mRNA (PMID 33212358)
- [Air Pollutants results in increased abundance of Particulate Matter] which results in decreased expression of NR2F1 mRNA (PMID 38156290)
- [Air Pollutants results in increased abundance of Particulate Matter analog] which results in decreased expression of NR2F2 mRNA (PMID 38156290)
- [Air Pollutants results in increased abundance of Particulate Matter] which results in decreased expression of NR2F2 mRNA (PMID 38156290)
- NR2F2 gene SNP affects the susceptibility to [Air Pollutants results in increased abundance of Particulate Matter] (PMID 37567956)
- [Air Pollutants results in increased abundance of Particulate Matter] which results in increased expression of NR2F6 mRNA (PMID 37586242)
- [Air Pollutants results in increased abundance of [Acrolein co-treated with methacrylaldehyde co-treated with alpha-pinene co-treated with Ozone]] which results in increased oxidation of NR3C1 mRNA (PMID 32699268)
- [Air Pollutants results in increased abundance of Particulate Matter] which results in decreased expression of NR3C2 mRNA (PMID 37586242)
- [Air Pollutants results in increased abundance of Particulate Matter] which results in increased expression of NR3C2 mRNA (PMID 38156290)
- [Air Pollutants results in increased abundance of Particulate Matter] which results in increased expression of NR4A1 mRNA (PMID 37586242)
- [Air Pollutants results in increased abundance of Ozone] which affects the expression of NR4A2 mRNA (PMID 35430440)
- [Air Pollutants results in increased abundance of Particulate Matter] which results in increased expression of NR4A3 mRNA (PMID 37586242)
- [Air Pollutants results in increased abundance of Ozone] which affects the expression of NR6A1 mRNA (PMID 35430440)
- [Smoke results in increased abundance of Air Pollutants] which results in increased expression of NR6A1 mRNA (PMID 38245732)
- [Air Pollutants results in increased abundance of Particulate Matter] which results in decreased expression of NRAS mRNA (PMID 37586242)
- [Smoke results in increased abundance of Air Pollutants] which results in increased expression of NRAV mRNA (PMID 38245732)
- [Air Pollutants results in increased abundance of Particulate Matter] which results in decreased expression of NRBF2 mRNA (PMID 37586242)
- [Air Pollutants results in increased abundance of Particulate Matter] which results in increased expression of NRBP1 mRNA (PMID 37586242)
- [Air Pollutants results in increased abundance of Particulate Matter] which results in decreased expression of NRBP2 mRNA (PMID 38156290)
- [Air Pollutants results in increased abundance of Particulate Matter analog] which results in increased expression of NRCAM mRNA (PMID 38156290)
- [Air Pollutants results in increased abundance of Particulate Matter] which results in increased expression of NRCAM mRNA (PMID 38156290)
- [Air Pollutants results in increased abundance of [Acrolein co-treated with methacrylaldehyde co-treated with alpha-pinene co-treated with Ozone]] which results in increased oxidation of NRDC mRNA (PMID 32699268)
- [Air Pollutants results in increased abundance of Particulate Matter] which results in decreased expression of NREP mRNA (PMID 38156290)
- [Air Pollutants results in increased abundance of Particulate Matter analog] which results in increased expression of NRG1 mRNA (PMID 38156290)
- [Air Pollutants results in increased abundance of Particulate Matter] which results in increased expression of NRG1 mRNA (PMID 38156290)
- [Air Pollutants results in increased abundance of Particulate Matter analog] which results in decreased expression of NRGN mRNA (PMID 38156290)
- [Air Pollutants results in increased abundance of Particulate Matter] which results in decreased expression of NRGN mRNA (PMID 38200189)
- [Air Pollutants results in increased abundance of Particulate Matter] which results in decreased expression of NRIP1 mRNA (PMID 37586242)
- [Air Pollutants results in increased abundance of Particulate Matter] which results in decreased expression of NRIP3 mRNA (PMID 37586242)
- [Air Pollutants results in increased abundance of Particulate Matter] which results in decreased expression of NRM mRNA (PMID 38156290)
- [Air Pollutants results in increased abundance of Particulate Matter] which results in increased expression of NRN1 mRNA (PMID 37586242)
- [Air Pollutants results in increased abundance of [Acrolein co-treated with methacrylaldehyde co-treated with alpha-pinene co-treated with Ozone]] which results in increased expression of NRSN2 mRNA (PMID 32699268)
- [Air Pollutants results in increased abundance of Ozone] which affects the expression of NRXN1 mRNA (PMID 35430440)
- [Air Pollutants results in increased abundance of Particulate Matter] which results in decreased expression of NSA2 mRNA (PMID 37586242)
- [Air Pollutants results in increased abundance of [Acrolein co-treated with methacrylaldehyde co-treated with alpha-pinene co-treated with Ozone]] which results in decreased expression of NSD1 mRNA (PMID 32699268)
- [Air Pollutants results in increased abundance of [Acrolein co-treated with methacrylaldehyde co-treated with alpha-pinene co-treated with Ozone]] which results in decreased expression of and results in increased oxidation of NSD2 mRNA (PMID 32699268)
- [Smoke results in increased abundance of Air Pollutants] which results in increased expression of NSG1 mRNA (PMID 38245732)
- [Air Pollutants results in increased abundance of Particulate Matter analog] which results in increased expression of NSMAF mRNA (PMID 38156290)
- [Air Pollutants results in increased abundance of Particulate Matter] which results in increased expression of NSMAF mRNA (PMID 38156290)
- [Air Pollutants results in increased abundance of Particulate Matter] which results in decreased expression of NSMCE3 mRNA (PMID 37586242)
- [Air Pollutants results in increased abundance of Particulate Matter] which results in decreased expression of NSMF mRNA (PMID 38156290)
- [Air Pollutants results in increased abundance of Particulate Matter] which results in increased expression of NSUN5 mRNA (PMID 38156290)
- [Air Pollutants results in increased abundance of Particulate Matter] which results in increased expression of NSUN5P1 mRNA (PMID 37586242)
- [Air Pollutants results in increased abundance of Particulate Matter] which results in decreased expression of NSUN6 mRNA (PMID 37586242)
- [Air Pollutants results in increased abundance of [Acrolein co-treated with methacrylaldehyde co-treated with alpha-pinene co-treated with Ozone]] which results in increased expression of NT5C2 mRNA (PMID 32699268)
- [Air Pollutants results in increased abundance of Particulate Matter] which results in decreased expression of NT5C2 mRNA (PMID 37586242)
- [Air Pollutants results in increased abundance of [Acrolein co-treated with methacrylaldehyde co-treated with alpha-pinene co-treated with Ozone]] which results in decreased expression of NT5C3A mRNA (PMID 32699268)
- [Air Pollutants results in increased abundance of Particulate Matter] which results in decreased expression of NT5C3A mRNA (PMID 37586242)
- [Air Pollutants results in increased abundance of [Acrolein co-treated with methacrylaldehyde co-treated with alpha-pinene co-treated with Ozone]] which results in increased expression of NT5C3B mRNA (PMID 32699268)
- [Air Pollutants results in increased abundance of Particulate Matter] which results in decreased expression of NT5DC1 mRNA (PMID 37586242)
- [Air Pollutants results in increased abundance of Particulate Matter] which results in decreased expression of NT5DC2 mRNA (PMID 38156290)
- [Smoke results in increased abundance of Air Pollutants] which results in increased expression of NT5DC2 mRNA (PMID 38245732)
- [Air Pollutants results in increased abundance of [Acrolein co-treated with methacrylaldehyde co-treated with alpha-pinene co-treated with Ozone]] which results in decreased expression of NT5DC3 mRNA (PMID 32699268)
- [Air Pollutants results in increased abundance of Particulate Matter] which results in decreased expression of NT5E mRNA (PMID 37586242)
- [Air Pollutants results in increased abundance of Particulate Matter] which results in increased expression of NT5M mRNA (PMID 38156290)
- [Air Pollutants results in increased abundance of Particulate Matter] which results in decreased expression of NTAN1 mRNA (PMID 37586242)
- [Air Pollutants results in increased abundance of Particulate Matter] which results in decreased expression of NTAQ1 mRNA (PMID 37586242)
- [Air Pollutants results in increased abundance of Particulate Matter analog] which results in decreased expression of NTF4 mRNA (PMID 38156290)
- [Air Pollutants results in increased abundance of Particulate Matter] which results in decreased expression of NTF4 mRNA (PMID 38156290)
- [[Coal results in increased abundance of Smoke] which results in increased abundance of Air Pollutants] which results in increased expression of NTF4 mRNA (PMID 26468118)
- [Air Pollutants results in increased abundance of [Acrolein co-treated with methacrylaldehyde co-treated with alpha-pinene co-treated with Ozone]] which results in increased oxidation of NTHL1 mRNA (PMID 32699268)
- [Air Pollutants results in increased abundance of Particulate Matter analog] which results in decreased expression of NTHL1 mRNA (PMID 38156290)
- [Air Pollutants results in increased abundance of Particulate Matter] which results in decreased expression of NTHL1 mRNA (PMID 38156290)
- [Air Pollutants results in increased abundance of Ozone] which affects the expression of NTMT1 mRNA (PMID 35430440)
- [Air Pollutants results in increased abundance of Particulate Matter] which results in increased expression of NTN3 mRNA (PMID 37586242)
- [Air Pollutants results in increased abundance of Particulate Matter] which results in increased expression of NTN4 mRNA (PMID 38156290)
- [Air Pollutants results in increased abundance of Ozone] which affects the expression of NTNG2 mRNA (PMID 35430440)
- [Air Pollutants results in increased abundance of Particulate Matter] which results in increased expression of NTNG2 mRNA (PMID 37586242)
- [Air Pollutants results in increased abundance of Particulate Matter] which results in increased expression of NTRK1 mRNA (PMID 37586242)
- [Air Pollutants results in increased abundance of Particulate Matter] which results in decreased expression of NUAK1 mRNA (PMID 37586242)
- [Air Pollutants results in increased abundance of Particulate Matter] which results in decreased expression of NUAK2 mRNA (PMID 38156290)
- [Air Pollutants results in increased abundance of [Acrolein co-treated with methacrylaldehyde co-treated with alpha-pinene co-treated with Ozone]] which results in decreased expression of NUB1 mRNA (PMID 32699268)
- [Air Pollutants results in increased abundance of Ozone] which affects the expression of NUBP1 mRNA (PMID 35430440)
- [Air Pollutants results in increased abundance of [Acrolein co-treated with methacrylaldehyde co-treated with alpha-pinene co-treated with Ozone]] which results in increased oxidation of NUBP2 mRNA (PMID 32699268)
- [Air Pollutants results in increased abundance of Ozone] which affects the expression of NUBP2 mRNA (PMID 35430440)
- [Air Pollutants results in increased abundance of [Acrolein co-treated with methacrylaldehyde co-treated with alpha-pinene co-treated with Ozone]] which results in increased oxidation of NUBPL mRNA (PMID 32699268)
- [Air Pollutants results in increased abundance of Particulate Matter] which results in decreased expression of NUBPL mRNA (PMID 37586242)
- [Air Pollutants results in increased abundance of [Acrolein co-treated with methacrylaldehyde co-treated with alpha-pinene co-treated with Ozone]] which results in increased oxidation of NUCB1 mRNA (PMID 32699268)
- [Air Pollutants results in increased abundance of Particulate Matter] which results in increased expression of NUCB1 mRNA (PMID 37586242)
- [Air Pollutants results in increased abundance of [Acrolein co-treated with methacrylaldehyde co-treated with alpha-pinene co-treated with Ozone]] which results in increased oxidation of NUCB2 mRNA (PMID 32699268)
- [Smoke results in increased abundance of Air Pollutants] which results in increased expression of NUCB2 mRNA (PMID 38245732)
- [Air Pollutants results in increased abundance of Particulate Matter] which results in decreased expression of NUCKS1 mRNA (PMID 37586242)
- [Smoke results in increased abundance of Air Pollutants] which results in increased expression of NUDC mRNA (PMID 38245732)
- [Air Pollutants results in increased abundance of Particulate Matter] which results in decreased expression of NUDCD1 mRNA (PMID 37586242)
- [Air Pollutants results in increased abundance of Particulate Matter] which results in decreased expression of NUDCD2 mRNA (PMID 37586242)
- [Air Pollutants results in increased abundance of Particulate Matter] which results in decreased expression of NUDT11 mRNA (PMID 37586242)
- [Air Pollutants results in increased abundance of Ozone] which affects the methylation of NUDT12 gene (PMID 35835166)
- [Air Pollutants results in increased abundance of Particulate Matter] which results in decreased expression of NUDT12 mRNA (PMID 37586242)
- [Air Pollutants results in increased abundance of Particulate Matter] which results in decreased expression of NUDT13 mRNA (PMID 38156290)
- [Air Pollutants results in increased abundance of Particulate Matter] which results in decreased expression of NUDT14 mRNA (PMID 38156290)
- [Air Pollutants results in increased abundance of Particulate Matter] which results in decreased expression of NUDT15 mRNA (PMID 37586242)
- [Air Pollutants results in increased abundance of [Acrolein co-treated with methacrylaldehyde co-treated with alpha-pinene co-treated with Ozone]] which results in increased oxidation of NUDT16L1 mRNA (PMID 32699268)
- [Air Pollutants results in increased abundance of Particulate Matter] which results in increased expression of NUDT17 mRNA (PMID 38156290)
- [[Coal results in increased abundance of Smoke] which results in increased abundance of Air Pollutants] which results in increased expression of NUDT17 mRNA (PMID 26468118)
- [Air Pollutants results in increased abundance of Particulate Matter analog] which results in decreased expression of NUDT18 mRNA (PMID 38156290)
- [Air Pollutants results in increased abundance of Particulate Matter] which results in decreased expression of NUDT18 mRNA (PMID 38156290)
- [Air Pollutants results in increased abundance of Particulate Matter] which results in decreased expression of NUDT19 mRNA (PMID 37586242)
- [Air Pollutants results in increased abundance of Ozone] which affects the expression of NUDT2 mRNA (PMID 35430440)
- [Air Pollutants results in increased abundance of Particulate Matter] which results in decreased expression of NUDT3 mRNA (PMID 38156290)
- [Air Pollutants results in increased abundance of Particulate Matter] which results in decreased expression of NUDT4 mRNA (PMID 38156290)
- [Air Pollutants results in increased abundance of Particulate Matter] which results in decreased expression of NUDT5 mRNA (PMID 37586242)
- [Air Pollutants results in increased abundance of Particulate Matter] which results in decreased expression of NUDT6 mRNA (PMID 38156290)
- [Air Pollutants results in increased abundance of Ozone] which affects the expression of NUDT7 mRNA (PMID 35430440)
- [Air Pollutants results in increased abundance of Particulate Matter analog] which results in decreased expression of NUDT8 mRNA (PMID 38156290)
- [Air Pollutants results in increased abundance of Particulate Matter] which results in decreased expression of NUDT8 mRNA (PMID 38156290)
- [Air Pollutants results in increased abundance of Particulate Matter] which results in decreased expression of NUF2 mRNA (PMID 37586242)
- [Air Pollutants results in increased abundance of Particulate Matter] which results in decreased expression of NUFIP1 mRNA (PMID 37586242)
- [Air Pollutants results in increased abundance of Particulate Matter] which results in decreased expression of NUMA1 mRNA (PMID 38156290)
